Cyclic AMP (part 1 of 2)
Rattus norvegicus, Comparative Toxicogenomics Database, MeSH D000242

Cyclic AMP results in increased expression of mRNA:
- Pla2g4a, Trpv4 (PMID 22187434)
- Cyp1b1 (PMID 12859982)
- Errfi1 (PMID 1472065)
- Ngf (PMID 2174743)
- Oat (PMID 2827574)
- Pck1 (PMID 10446394)

Cyclic AMP results in increased expression of protein:
- Pla2g4a, Trpv4 (PMID 22187434)
- Epo (PMID 18621143)

Cyclic AMP results in increased activity of protein:
- Braf (PMID 21693435)
- Oat (PMID 2824512)

Cyclic AMP results in decreased expression of protein:
- Ahr (PMID 12859982)

Cyclic AMP results in decreased activity of protein:
- Cyp7b1 (PMID 12029625)

Cyclic AMP results in decreased expression of mRNA:
- Cyp7b1 (PMID 12029625)

Cyclic AMP analog results in increased expression of mRNA:
- Il6 (PMID 10469353)

Interactions in context:
- ADM protein inhibits the reaction [Isoproterenol promotes the reaction [ADM protein results in increased abundance of Cyclic AMP]] (PMID 17306419)
- ADM protein results in increased abundance of Cyclic AMP (PMID 17306419)
- ADM results in increased abundance of Cyclic AMP (PMID 10374718)
- CALCA protein inhibits the reaction [Isoproterenol promotes the reaction [ADM protein results in increased abundance of Cyclic AMP]] (PMID 17306419)
- Isoproterenol promotes the reaction [ADM protein results in increased abundance of Cyclic AMP] (PMID 17306419)
- ADRB1 protein promotes the reaction [Isoproterenol results in increased abundance of Cyclic AMP] (PMID 18378355)
- ADRB2 protein promotes the reaction [Isoproterenol results in increased abundance of Cyclic AMP] (PMID 18378355)
- [Terbutaline results in increased activity of ADRB2 protein] which results in increased abundance of Cyclic AMP (PMID 10857765)
- 2,2-bis(4-hydroxyphenyl)-1,1,1-trichloroethane affects the reaction [Cyclic AMP affects the expression of AHCYL1 mRNA] (PMID 19414516)
- AHR protein promotes the reaction [Cyclic AMP results in increased expression of CYP1B1 mRNA] (PMID 12859982)
- Cyclic AMP inhibits the reaction [AHR protein binds to ARNT protein] (PMID 12859982)
- Cyclic AMP promotes the reaction [AHR protein binds to CYP1B1 enhancer] (PMID 12859982)
- 2,2-bis(4-hydroxyphenyl)-1,1,1-trichloroethane affects the reaction [Cyclic AMP affects the expression of ANGPTL4 mRNA] (PMID 19414516)
- 2,2-bis(4-hydroxyphenyl)-1,1,1-trichloroethane affects the reaction [Cyclic AMP affects the expression of ANK2 mRNA] (PMID 19414516)
- 2,2-bis(4-hydroxyphenyl)-1,1,1-trichloroethane affects the reaction [Cyclic AMP affects the expression of ARMH4 mRNA] (PMID 19414516)
- 2,2-bis(4-hydroxyphenyl)-1,1,1-trichloroethane affects the reaction [Cyclic AMP affects the expression of ATF5 mRNA] (PMID 19414516)
- [Pentoxifylline results in increased abundance of Cyclic AMP] which results in increased activity of BRAF protein (PMID 21693435)
- [Theophylline results in increased abundance of Cyclic AMP] which results in increased activity of BRAF protein (PMID 21693435)
- 2,2-bis(4-hydroxyphenyl)-1,1,1-trichloroethane affects the reaction [Cyclic AMP affects the expression of C13H1ORF115 mRNA] (PMID 19414516)
- 2,2-bis(4-hydroxyphenyl)-1,1,1-trichloroethane affects the reaction [Cyclic AMP affects the expression of C1QTNF5 mRNA] (PMID 19414516)
- 2,2-bis(4-hydroxyphenyl)-1,1,1-trichloroethane affects the reaction [Cyclic AMP affects the expression of CCN2 mRNA] (PMID 19414516)
- Sorafenib inhibits the reaction [[Theophylline results in increased abundance of Cyclic AMP] which results in increased expression of CCND1 protein] (PMID 21693435)
- [Theophylline results in increased abundance of Cyclic AMP] which results in increased expression of CCND1 protein (PMID 21693435)
- [Pentoxifylline results in increased abundance of Cyclic AMP] which results in increased expression of CDKN1B protein (PMID 21693435)
- Sorafenib inhibits the reaction [[Theophylline results in increased abundance of Cyclic AMP] which results in increased expression of CDKN1B protein] (PMID 21693435)
- [Theophylline results in increased abundance of Cyclic AMP] which results in increased expression of CDKN1B protein (PMID 21693435)
- CFTR protein promotes the reaction [Cyclic AMP results in increased transport of Chlorine] (PMID 12612912)
- Cyclic AMP affects the localization of and results in increased activity of CFTR protein (PMID 12529251)
- Nitric Oxide inhibits the reaction [CFTR protein promotes the reaction [Cyclic AMP results in increased transport of Chlorine]] (PMID 12612912)
- Nocodazole inhibits the reaction [Cyclic AMP affects the localization of and results in increased activity of CFTR protein] (PMID 12529251)
- Primaquine inhibits the reaction [Cyclic AMP affects the localization of and results in increased activity of CFTR protein] (PMID 12529251)
- [Flufenamic Acid results in decreased abundance of Cyclic AMP] which results in decreased expression of CGA mRNA (PMID 8404651)
- CGB3 protein results in increased chemical synthesis of Cyclic AMP (PMID 2153673)
- [Cholera Toxin co-treated with CGB3 protein] results in increased chemical synthesis of Cyclic AMP (PMID 2153673)
- [Colforsin co-treated with CGB3 protein] results in increased chemical synthesis of Cyclic AMP (PMID 2153673)
- CRH protein inhibits the reaction [CGB3 protein results in increased chemical synthesis of Cyclic AMP] (PMID 2153673)
- CRH protein inhibits the reaction [[Cholera Toxin co-treated with CGB3 protein] results in increased chemical synthesis of Cyclic AMP] (PMID 2153673)
- CRH protein inhibits the reaction [[Colforsin co-treated with CGB3 protein] results in increased chemical synthesis of Cyclic AMP] (PMID 2153673)
- Sphingosine inhibits the reaction [CRH protein inhibits the reaction [CGB3 protein results in increased chemical synthesis of Cyclic AMP]] (PMID 2153673)
- Sphingosine inhibits the reaction [Tetradecanoylphorbol Acetate inhibits the reaction [CGB3 protein results in increased chemical synthesis of Cyclic AMP]] (PMID 2153673)
- Staurosporine inhibits the reaction [CRH protein inhibits the reaction [CGB3 protein results in increased chemical synthesis of Cyclic AMP]] (PMID 2153673)
- Staurosporine inhibits the reaction [Tetradecanoylphorbol Acetate inhibits the reaction [CGB3 protein results in increased chemical synthesis of Cyclic AMP]] (PMID 2153673)
- Tetradecanoylphorbol Acetate inhibits the reaction [CGB3 protein results in increased chemical synthesis of Cyclic AMP] (PMID 2153673)
- Tetradecanoylphorbol Acetate inhibits the reaction [[Cholera Toxin co-treated with CGB3 protein] results in increased chemical synthesis of Cyclic AMP] (PMID 2153673)
- Tetradecanoylphorbol Acetate inhibits the reaction [[Colforsin co-treated with CGB3 protein] results in increased chemical synthesis of Cyclic AMP] (PMID 2153673)
- 2,2-bis(4-hydroxyphenyl)-1,1,1-trichloroethane affects the reaction [Cyclic AMP affects the expression of CHSY1 mRNA] (PMID 19414516)
- [3-(2-hydroxy-4-(1,1-dimethylheptyl)phenyl)-4-(3-hydroxypropyl)cyclohexanol binds to and results in increased activity of CNR1 protein] which results in increased abundance of Cyclic AMP (PMID 17953657)
- 2,2-bis(4-hydroxyphenyl)-1,1,1-trichloroethane affects the reaction [Cyclic AMP affects the expression of CP mRNA] (PMID 19414516)
- Cyclic AMP promotes the reaction [CREB1 protein binds to CYP1B1 enhancer] (PMID 12859982)
- [Dexamethasone co-treated with Cyclic AMP] results in increased phosphorylation of CREB1 protein (PMID 22676303)
- [Glucagon co-treated with Cyclic AMP] results in increased phosphorylation of CREB1 protein (PMID 22676303)
- CRH protein inhibits the reaction [Cholera Toxin results in increased chemical synthesis of Cyclic AMP] (PMID 2153673)
- CRH protein inhibits the reaction [Colforsin results in increased chemical synthesis of Cyclic AMP] (PMID 2153673)
- CRH protein inhibits the reaction [[LHB protein co-treated with Guanylyl Imidodiphosphate] results in increased chemical synthesis of Cyclic AMP] (PMID 2153673)
- CRH protein inhibits the reaction [LHB protein results in increased chemical synthesis of Cyclic AMP] (PMID 2153673)
- CRH protein inhibits the reaction [Manganese results in increased chemical synthesis of Cyclic AMP] (PMID 2153673)
- 2,2-bis(4-hydroxyphenyl)-1,1,1-trichloroethane affects the reaction [Cyclic AMP affects the expression of CSTB mRNA] (PMID 19414516)
- 2,2-bis(4-hydroxyphenyl)-1,1,1-trichloroethane affects the reaction [Cyclic AMP affects the expression of CTSA mRNA] (PMID 19414516)
- 2,2-bis(4-hydroxyphenyl)-1,1,1-trichloroethane affects the reaction [Cyclic AMP affects the expression of DAP mRNA] (PMID 19414516)
- 2,2-bis(4-hydroxyphenyl)-1,1,1-trichloroethane affects the reaction [Cyclic AMP affects the expression of DDT mRNA] (PMID 19414516)
- DLD protein results in increased abundance of Cyclic AMP (PMID 25981801)
- A 86929 promotes the reaction [DRD1 protein results in increased chemical synthesis of Cyclic AMP] (PMID 8558425)
- SCH 23390 inhibits the reaction [A 86929 promotes the reaction [DRD1 protein results in increased chemical synthesis of Cyclic AMP]] (PMID 8558425)
- SCH 23390 inhibits the reaction [Simvastatin promotes the reaction [[SK&F 82958 analog results in increased activity of DRD1 protein] which results in increased abundance of Cyclic AMP]] (PMID 15711596)
- Simvastatin promotes the reaction [[SK&F 82958 analog results in increased activity of DRD1 protein] which results in increased abundance of Cyclic AMP] (PMID 15711596)
- [SK&F 82958 analog results in increased activity of DRD1 protein] which results in increased abundance of Cyclic AMP (PMID 15711596)
- Spiperone inhibits the reaction [A 86929 promotes the reaction [DRD1 protein results in increased chemical synthesis of Cyclic AMP]] (PMID 8558425)
- 2,2-bis(4-hydroxyphenyl)-1,1,1-trichloroethane affects the reaction [Cyclic AMP affects the expression of EHD2 mRNA] (PMID 19414516)
- 2,2-bis(4-hydroxyphenyl)-1,1,1-trichloroethane affects the reaction [Cyclic AMP affects the expression of ENDOD1 mRNA] (PMID 19414516)
- 2,2-bis(4-hydroxyphenyl)-1,1,1-trichloroethane affects the reaction [Cyclic AMP affects the expression of ENO2 mRNA] (PMID 19414516)
- 2,2-bis(4-hydroxyphenyl)-1,1,1-trichloroethane affects the reaction [Cyclic AMP affects the expression of FAM20C mRNA] (PMID 19414516)
- 2,2-bis(4-hydroxyphenyl)-1,1,1-trichloroethane affects the reaction [Cyclic AMP affects the expression of FCGR3 mRNA] (PMID 19414516)
- 2,2-bis(4-hydroxyphenyl)-1,1,1-trichloroethane affects the reaction [Cyclic AMP affects the expression of FIG4 mRNA] (PMID 19414516)
- 2,2-bis(4-hydroxyphenyl)-1,1,1-trichloroethane inhibits the reaction [FSHB protein results in increased abundance of Cyclic AMP] (PMID 25549949)
- 4-(2-phenyl-5,7-bis(trifluoromethyl)pyrazolo(1,5-a)pyrimidin-3-yl)phenol inhibits the reaction [FSHB protein results in increased abundance of Cyclic AMP] (PMID 25549949)
- [Flufenamic Acid results in decreased abundance of Cyclic AMP] which results in decreased expression of FSHB mRNA (PMID 8404651)
- FSHB protein results in increased abundance of Cyclic AMP (PMID 23137853, 25549949)
- FSHB protein results in increased secretion of Cyclic AMP (PMID 23583632)
- Fulvestrant inhibits the reaction [FSHB protein results in increased abundance of Cyclic AMP] (PMID 25549949)
- Methoxychlor inhibits the reaction [FSHB protein results in increased abundance of Cyclic AMP] (PMID 25549949)
- Octreotide inhibits the reaction [FSHB protein results in increased abundance of Cyclic AMP] (PMID 23137853)
- pasireotide inhibits the reaction [FSHB protein results in increased abundance of Cyclic AMP] (PMID 23137853)
- [Dexamethasone co-treated with Cyclic AMP] results in increased expression of G6PC1 mRNA (PMID 22676303)
- Fatty Acids analog inhibits the reaction [[Dexamethasone co-treated with Cyclic AMP] results in increased expression of G6PC1 mRNA] (PMID 22676303)
- Fatty Acids analog inhibits the reaction [[Glucagon co-treated with Cyclic AMP] results in increased expression of G6PC1 mRNA] (PMID 22676303)
- [Glucagon co-treated with Cyclic AMP] results in increased expression of G6PC1 mRNA (PMID 22676303)
- 2,2-bis(4-hydroxyphenyl)-1,1,1-trichloroethane affects the reaction [Cyclic AMP affects the expression of GABPB1 mRNA] (PMID 19414516)
- 2,2-bis(4-hydroxyphenyl)-1,1,1-trichloroethane affects the reaction [Cyclic AMP affects the expression of GBP2 mRNA] (PMID 19414516)
- Dietary Fats promotes the reaction [GCG protein results in increased chemical synthesis of Cyclic AMP] (PMID 20074626)
- GCG protein results in increased abundance of Cyclic AMP (PMID 26964897, 6312992)
- GCG protein results in increased chemical synthesis of Cyclic AMP (PMID 20074626)
- Niclosamide inhibits the reaction [GCG protein results in increased abundance of Cyclic AMP] (PMID 26964897)
- 2,2-bis(4-hydroxyphenyl)-1,1,1-trichloroethane affects the reaction [Cyclic AMP affects the expression of GLIPR2 mRNA] (PMID 19414516)
- [Exenatide results in increased activity of GLP1R protein] which results in increased abundance of Cyclic AMP (PMID 39395609)
- 2,2-bis(4-hydroxyphenyl)-1,1,1-trichloroethane affects the reaction [Cyclic AMP affects the expression of GPC3 mRNA] (PMID 19414516)
- 2,2-bis(4-hydroxyphenyl)-1,1,1-trichloroethane affects the reaction [Cyclic AMP affects the expression of GREB1L mRNA] (PMID 19414516)
- 2,2-bis(4-hydroxyphenyl)-1,1,1-trichloroethane affects the reaction [Cyclic AMP affects the expression of GRN mRNA] (PMID 19414516)
- 2,2-bis(4-hydroxyphenyl)-1,1,1-trichloroethane affects the reaction [Cyclic AMP affects the expression of GTPBP2 mRNA] (PMID 19414516)
- 2,2-bis(4-hydroxyphenyl)-1,1,1-trichloroethane affects the reaction [Cyclic AMP affects the expression of GYPC mRNA] (PMID 19414516)
- 2,2-bis(4-hydroxyphenyl)-1,1,1-trichloroethane affects the reaction [Cyclic AMP affects the expression of H2BC21 mRNA] (PMID 19414516)
- 2,2-bis(4-hydroxyphenyl)-1,1,1-trichloroethane affects the reaction [Cyclic AMP affects the expression of HDAC2 mRNA] (PMID 19414516)
- 2,2-bis(4-hydroxyphenyl)-1,1,1-trichloroethane affects the reaction [Cyclic AMP affects the expression of HIVEP2 mRNA] (PMID 19414516)
- ciproxifan inhibits the reaction [[imetit results in increased activity of HRH3 protein] inhibits the reaction [Colforsin results in increased abundance of Cyclic AMP]] (PMID 21276809)
- [imetit results in increased activity of HRH3 protein] inhibits the reaction [Colforsin results in increased abundance of Cyclic AMP] (PMID 21276809)
- Pertussis Toxin inhibits the reaction [[imetit results in increased activity of HRH3 protein] inhibits the reaction [Colforsin results in increased abundance of Cyclic AMP]] (PMID 21276809)
- thioperamide inhibits the reaction [[imetit results in increased activity of HRH3 protein] inhibits the reaction [Colforsin results in increased abundance of Cyclic AMP]] (PMID 21276809)
- 2,2-bis(4-hydroxyphenyl)-1,1,1-trichloroethane affects the reaction [Cyclic AMP affects the expression of HTRA1 mRNA] (PMID 19414516)
- 2,2-bis(4-hydroxyphenyl)-1,1,1-trichloroethane affects the reaction [Cyclic AMP affects the expression of IER3 mRNA] (PMID 19414516)
- 2,2-bis(4-hydroxyphenyl)-1,1,1-trichloroethane affects the reaction [Cyclic AMP affects the expression of IGFBP5 mRNA] (PMID 19414516)
- 2,2-bis(4-hydroxyphenyl)-1,1,1-trichloroethane affects the reaction [Cyclic AMP affects the expression of IL17RE mRNA] (PMID 19414516)
- INS1 protein inhibits the reaction [[Theophylline co-treated with Norepinephrine] results in increased abundance of Cyclic AMP] (PMID 4306506)
- INS1 protein inhibits the reaction [[Theophylline co-treated with POMC protein] results in increased abundance of Cyclic AMP] (PMID 4306506)
- [Theophylline co-treated with INS1 protein] results in decreased abundance of Cyclic AMP (PMID 4306506)
- 2,2-bis(4-hydroxyphenyl)-1,1,1-trichloroethane affects the reaction [Cyclic AMP affects the expression of IQGAP1 mRNA] (PMID 19414516)
- 2,2-bis(4-hydroxyphenyl)-1,1,1-trichloroethane affects the reaction [Cyclic AMP affects the expression of IRF6 mRNA] (PMID 19414516)
- 2,2-bis(4-hydroxyphenyl)-1,1,1-trichloroethane affects the reaction [Cyclic AMP affects the expression of ITGB1 mRNA] (PMID 19414516)
- 2,2-bis(4-hydroxyphenyl)-1,1,1-trichloroethane affects the reaction [Cyclic AMP affects the expression of KCND2 mRNA] (PMID 19414516)
- 2,2-bis(4-hydroxyphenyl)-1,1,1-trichloroethane affects the reaction [Cyclic AMP affects the expression of KIF15 mRNA] (PMID 19414516)
- KNG1 results in increased abundance of Cyclic AMP (PMID 15750287)
- 2,2-bis(4-hydroxyphenyl)-1,1,1-trichloroethane affects the reaction [Cyclic AMP affects the expression of LAMP1 mRNA] (PMID 19414516)
- 5,8,11,14-Eicosatetraynoic Acid inhibits the reaction [LHB protein results in increased abundance of Cyclic AMP] (PMID 6430271)
- [Flufenamic Acid results in decreased abundance of Cyclic AMP] which results in decreased expression of LHB mRNA (PMID 8404651)
- [LHB protein co-treated with Guanylyl Imidodiphosphate] results in increased chemical synthesis of Cyclic AMP (PMID 2153673)
- LHB protein results in increased abundance of Cyclic AMP (PMID 6430271)
- LHB protein results in increased chemical synthesis of Cyclic AMP (PMID 2153673)
- Masoprocol inhibits the reaction [LHB protein results in increased abundance of Cyclic AMP] (PMID 6430271)
- Tetradecanoylphorbol Acetate inhibits the reaction [[LHB protein co-treated with Guanylyl Imidodiphosphate] results in increased chemical synthesis of Cyclic AMP] (PMID 2153673)
- Tetradecanoylphorbol Acetate inhibits the reaction [LHB protein results in increased chemical synthesis of Cyclic AMP] (PMID 2153673)
- 2,2-bis(4-hydroxyphenyl)-1,1,1-trichloroethane affects the reaction [Cyclic AMP affects the expression of LMNA mRNA] (PMID 19414516)
- 2,2-bis(4-hydroxyphenyl)-1,1,1-trichloroethane affects the reaction [Cyclic AMP affects the expression of LURAP1L mRNA] (PMID 19414516)
- 2,2-bis(4-hydroxyphenyl)-1,1,1-trichloroethane affects the reaction [Cyclic AMP affects the expression of MAN1A mRNA] (PMID 19414516)
- 2,2-bis(4-hydroxyphenyl)-1,1,1-trichloroethane affects the reaction [Cyclic AMP affects the expression of MSANTD3 mRNA] (PMID 19414516)
- [Colforsin results in increased abundance of Cyclic AMP] which results in increased expression of NGF mRNA (PMID 2174743)
- [Isoproterenol results in increased abundance of Cyclic AMP] which results in increased expression of NGF mRNA (PMID 2174743)
- 2,2-bis(4-hydroxyphenyl)-1,1,1-trichloroethane affects the reaction [Cyclic AMP affects the expression of NPL mRNA] (PMID 19414516)
- 2,2-bis(4-hydroxyphenyl)-1,1,1-trichloroethane affects the reaction [Cyclic AMP affects the expression of NTAN1 mRNA] (PMID 19414516)
- Deoxyglucose inhibits the reaction [Cyclic AMP results in increased activity of OAT protein] (PMID 2827574)
- Dihydroxyacetone inhibits the reaction [Cyclic AMP results in increased activity of OAT protein] (PMID 2827574)
- Fructose inhibits the reaction [Cyclic AMP results in increased activity of OAT protein] (PMID 2827574)
- Fructose inhibits the reaction [Cyclic AMP results in increased expression of OAT mRNA] (PMID 2827574)
- Galactose inhibits the reaction [Cyclic AMP results in increased activity of OAT protein] (PMID 2827574)
- Glucose inhibits the reaction [Cyclic AMP results in increased activity of OAT protein] (PMID 2827574)
- Glycerol inhibits the reaction [Cyclic AMP results in increased activity of OAT protein] (PMID 2827574)
- Inositol inhibits the reaction [Cyclic AMP results in increased activity of OAT protein] (PMID 2827574)
- Mannitol inhibits the reaction [Cyclic AMP results in increased activity of OAT protein] (PMID 2827574)
- Mannose inhibits the reaction [Cyclic AMP results in increased activity of OAT protein] (PMID 2827574)
- Rhamnose inhibits the reaction [Cyclic AMP results in increased activity of OAT protein] (PMID 2827574)
- Ribose inhibits the reaction [Cyclic AMP results in increased activity of OAT protein] (PMID 2827574)
- Sorbitol inhibits the reaction [Cyclic AMP results in increased activity of OAT protein] (PMID 2827574)
- Sorbose inhibits the reaction [Cyclic AMP results in increased activity of OAT protein] (PMID 2827574)
- Xylitol inhibits the reaction [Cyclic AMP results in increased activity of OAT protein] (PMID 2827574)
- 2,2-bis(4-hydroxyphenyl)-1,1,1-trichloroethane affects the reaction [Cyclic AMP affects the expression of OS9 mRNA] (PMID 19414516)
- [Dexamethasone co-treated with Cyclic AMP] results in increased expression of PCK1 mRNA (PMID 22676303, 8971075)
- Fatty Acids analog inhibits the reaction [[Dexamethasone co-treated with Cyclic AMP] results in increased expression of PCK1 mRNA] (PMID 22676303)
- Fatty Acids analog inhibits the reaction [[Glucagon co-treated with Cyclic AMP] results in increased expression of PCK1 mRNA] (PMID 22676303)
- [Glucagon co-treated with Cyclic AMP] results in increased expression of PCK1 mRNA (PMID 22676303)
- Hydrogen Peroxide inhibits the reaction [[Dexamethasone co-treated with Cyclic AMP] results in increased expression of PCK1 mRNA] (PMID 8971075)
- ochratoxin A inhibits the reaction [Cyclic AMP results in increased expression of PCK1 mRNA] (PMID 2569870)
- sodium arsenite inhibits the reaction [[Dexamethasone co-treated with Cyclic AMP] results in increased expression of PCK1 mRNA] (PMID 8971075)
- 2,2-bis(4-hydroxyphenyl)-1,1,1-trichloroethane affects the reaction [Cyclic AMP affects the expression of PFN2 mRNA] (PMID 19414516)
- 2-(2-amino-3-methoxyphenyl)-4H-1-benzopyran-4-one inhibits the reaction [Cyclic AMP results in increased expression of PLA2G4A mRNA] (PMID 22187434)
- 2-(2-amino-3-methoxyphenyl)-4H-1-benzopyran-4-one inhibits the reaction [Cyclic AMP results in increased expression of PLA2G4A protein] (PMID 22187434)
- [Theophylline co-treated with POMC protein] results in increased abundance of Cyclic AMP (PMID 4306506)
- [Dexamethasone co-treated with Cyclic AMP] results in increased expression of PPARGC1A mRNA (PMID 22676303)
- Fatty Acids analog inhibits the reaction [[Dexamethasone co-treated with Cyclic AMP] results in increased expression of PPARGC1A mRNA] (PMID 22676303)
- Fatty Acids analog inhibits the reaction [[Dexamethasone co-treated with Cyclic AMP] results in increased phosphorylation of PPARGC1A protein] (PMID 22676303)
- Fatty Acids analog inhibits the reaction [[Glucagon co-treated with Cyclic AMP] results in increased expression of PPARGC1A mRNA] (PMID 22676303)
- Fatty Acids analog inhibits the reaction [[Glucagon co-treated with Cyclic AMP] results in increased phosphorylation of PPARGC1A protein] (PMID 22676303)
- [Glucagon co-treated with Cyclic AMP] results in increased expression of PPARGC1A mRNA (PMID 22676303)
- 2,2-bis(4-hydroxyphenyl)-1,1,1-trichloroethane affects the reaction [Cyclic AMP affects the expression of PPP1R14B mRNA] (PMID 19414516)
- Clozapine inhibits the reaction [Cyclic AMP binds to PRKAR2A protein] (PMID 11907174)
- Haloperidol promotes the reaction [Cyclic AMP binds to PRKAR2A protein] (PMID 11907174)
